(3R)-4-(2-aminophenyl)-3-hydroxy-2,4-dioxobutanoate (cpd35526) in ModelSEED biochemistry

formula C10H8NO5, charge -1, mass 222.177; SMILES Nc1ccccc1C(=O)[C@@H](O)C(=O)C(=O)[O-]; InChIKey PCVZOUHDIANFHY-MRVPVSSYSA-M

MetaCyc CPD-18544

Formed in:
- 2-Oxoglutarate + (2S,3R)-4-(2-aminophenyl)-2-amino-3-hydroxy-4-oxobutanoate <=> L-Glutamate + (3R)-4-(2-aminophenyl)-3-hydroxy-2,4-dioxobutanoate (rxn43739)
Consumed in:
- (3R)-4-(2-aminophenyl)-3-hydroxy-2,4-dioxobutanoate => H2O + 3-hydroxykynurenate (rxn47586)